dafachronic acid
Caenorhabditis elegans, Comparative Toxicogenomics Database, MeSH C533800

Interactions in context:
- dafachronic acid binds to and results in increased activity of DAF-12 protein (PMID 26727267)
- DAF-9 protein results in increased chemical synthesis of dafachronic acid (PMID 26727267)
